Curated chemical-gene interactions, Comparative Toxicogenomics Database (part 5 of 5)
Organism: Homo sapiens

- [the compound co-treated with 1,12-benzoperylene] results in increased expression of TNF mRNA (PMID 35182551)
- the compound inhibits the reaction [3,4,5,3',4'-pentachlorobiphenyl results in increased expression of TNF mRNA] (PMID 30768972)
- the compound inhibits the reaction [3,4,5,3',4'-pentachlorobiphenyl results in increased secretion of TNF protein] (PMID 30768972)
- the compound inhibits the reaction [alpinetin inhibits the reaction [TNF protein results in decreased expression of TSC2 mRNA]] (PMID 31676321)
- the compound inhibits the reaction [Particulate Matter results in decreased expression of TNF mRNA] (PMID 28655636)
- the compound inhibits the reaction [Particulate Matter results in increased expression of TNF mRNA] (PMID 29753051)
- the compound inhibits the reaction [Vehicle Emissions results in decreased expression of TNF mRNA] (PMID 28655636)
- the compound inhibits the reaction [Particulate Matter results in decreased expression of TNFSF14 mRNA] (PMID 28655636)
- the compound inhibits the reaction [Vehicle Emissions results in decreased expression of TNFSF14 mRNA] (PMID 28655636)
- the compound inhibits the reaction [Particulate Matter results in increased expression of TNIP1 mRNA] (PMID 28655636)
- the compound inhibits the reaction [Vehicle Emissions results in increased expression of TNIP1 mRNA] (PMID 28655636)
- [Tetrachlorodibenzodioxin co-treated with the compound] results in decreased expression of TOE1 mRNA (PMID 29704546)
- the compound inhibits the reaction [Particulate Matter results in increased expression of TOM1L2 mRNA] (PMID 28655636)
- the compound inhibits the reaction [Vehicle Emissions results in increased expression of TOM1L2 mRNA] (PMID 28655636)
- [Tetrachlorodibenzodioxin co-treated with the compound] results in decreased expression of TONSL mRNA (PMID 29704546)
- the compound inhibits the reaction [[Air Pollutants results in increased abundance of Benzo(a)pyrene] which results in increased expression of TP53 mRNA] (PMID 36982514)
- the compound inhibits the reaction [[Air Pollutants results in increased abundance of Benzo(a)pyrene] which results in increased expression of TP53 protein] (PMID 36982514)
- the compound inhibits the reaction [hydroquinone results in increased expression of TP53 protein] (PMID 35123993)
- the compound results in decreased susceptibility to [Tetrachlorodibenzodioxin results in decreased susceptibility to [1-nitropyrene results in increased expression of TP53 protein]] (PMID 22044530)
- [Tetrachlorodibenzodioxin co-treated with the compound] results in decreased expression of TP53I11 mRNA (PMID 29704546)
- the compound inhibits the reaction [Tetrachlorodibenzodioxin results in decreased expression of TPI1 mRNA] (PMID 23152189)
- [Tetrachlorodibenzodioxin co-treated with the compound] results in increased expression of TPM1 mRNA (PMID 29704546)
- the compound inhibits the reaction [Particulate Matter results in increased expression of TRAPPC3 mRNA] (PMID 28655636)
- the compound inhibits the reaction [Vehicle Emissions results in increased expression of TRAPPC3 mRNA] (PMID 28655636)
- the compound inhibits the reaction [Particulate Matter results in increased expression of TRAPPC9 mRNA] (PMID 28655636)
- the compound inhibits the reaction [Vehicle Emissions results in increased expression of TRAPPC9 mRNA] (PMID 28655636)
- [Tetrachlorodibenzodioxin co-treated with the compound] results in decreased expression of TRIM3 mRNA (PMID 29704546)
- [Tetrachlorodibenzodioxin co-treated with the compound] results in increased expression of TRIM9 mRNA (PMID 29704546)
- [Tetrachlorodibenzodioxin co-treated with the compound] results in decreased expression of TRK-TTT3-5 mRNA (PMID 29704546)
- the compound inhibits the reaction [Particulate Matter results in increased expression of TRMT10B mRNA] (PMID 28655636)
- the compound inhibits the reaction [Vehicle Emissions results in increased expression of TRMT10B mRNA] (PMID 28655636)
- [Tetrachlorodibenzodioxin co-treated with the compound] results in increased expression of TSC22D3 mRNA (PMID 29704546)
- the compound inhibits the reaction [Particulate Matter results in increased expression of TSEN15 mRNA] (PMID 28655636)
- the compound inhibits the reaction [Vehicle Emissions results in increased expression of TSEN15 mRNA] (PMID 28655636)
- the compound inhibits the reaction [Particulate Matter results in increased expression of TSFM mRNA] (PMID 28655636)
- the compound inhibits the reaction [Vehicle Emissions results in increased expression of TSFM mRNA] (PMID 28655636)
- the compound inhibits the reaction [Particulate Matter results in increased expression of TSLP mRNA] (PMID 29753051)
- the compound inhibits the reaction [Particulate Matter results in decreased expression of TSPAN4 mRNA] (PMID 28655636)
- the compound inhibits the reaction [Vehicle Emissions results in decreased expression of TSPAN4 mRNA] (PMID 28655636)
- the compound inhibits the reaction [Particulate Matter results in decreased expression of TWF1 mRNA] (PMID 28655636)
- the compound inhibits the reaction [Vehicle Emissions results in decreased expression of TWF1 mRNA] (PMID 28655636)
- the compound inhibits the reaction [Particulate Matter results in increased expression of TXLNGY mRNA] (PMID 28655636)
- the compound inhibits the reaction [Vehicle Emissions results in increased expression of TXLNGY mRNA] (PMID 28655636)
- the compound inhibits the reaction [Particulate Matter results in increased expression of UBE2F mRNA] (PMID 28655636)
- the compound inhibits the reaction [Vehicle Emissions results in increased expression of UBE2F mRNA] (PMID 28655636)
- the compound inhibits the reaction [Particulate Matter results in decreased expression of UBE2V1 mRNA] (PMID 28655636)
- the compound inhibits the reaction [Vehicle Emissions results in decreased expression of UBE2V1 mRNA] (PMID 28655636)
- the compound inhibits the reaction [Particulate Matter results in decreased expression of UBL7 mRNA] (PMID 28655636)
- the compound inhibits the reaction [Vehicle Emissions results in decreased expression of UBL7 mRNA] (PMID 28655636)
- the compound inhibits the reaction [Particulate Matter results in decreased expression of UBN1 mRNA] (PMID 28655636)
- the compound inhibits the reaction [Vehicle Emissions results in decreased expression of UBN1 mRNA] (PMID 28655636)
- the compound inhibits the reaction [Particulate Matter results in decreased expression of UBR5-DT mRNA] (PMID 28655636)
- the compound inhibits the reaction [Vehicle Emissions results in decreased expression of UBR5-DT mRNA] (PMID 28655636)
- [Tetrachlorodibenzodioxin co-treated with the compound] results in decreased expression of UCN mRNA (PMID 29704546)
- [Tetrachlorodibenzodioxin co-treated with the compound] results in increased expression of ULBP1 mRNA (PMID 29704546)
- [Tetrachlorodibenzodioxin co-treated with the compound] results in decreased expression of UMAD1 mRNA (PMID 29704546)
- [the compound inhibits the reaction [Ethanol co-treated with Benzo(a)pyrene]] which results in increased expression of UQCC3 mRNA (PMID 35412187)
- the compound inhibits the reaction [Particulate Matter results in increased expression of USP10 mRNA] (PMID 28655636)
- the compound inhibits the reaction [Vehicle Emissions results in increased expression of USP10 mRNA] (PMID 28655636)
- the compound inhibits the reaction [Particulate Matter results in decreased expression of USP8 mRNA] (PMID 28655636)
- the compound inhibits the reaction [Vehicle Emissions results in decreased expression of USP8 mRNA] (PMID 28655636)
- [Tetrachlorodibenzodioxin co-treated with the compound] results in decreased expression of VAPA mRNA (PMID 29704546)
- the compound inhibits the reaction [Particulate Matter results in decreased expression of VASH1-AS1 mRNA] (PMID 28655636)
- the compound inhibits the reaction [Vehicle Emissions results in decreased expression of VASH1-AS1 mRNA] (PMID 28655636)
- the compound inhibits the reaction [Particulate Matter results in increased expression of VCF2 mRNA] (PMID 28655636)
- the compound inhibits the reaction [Vehicle Emissions results in increased expression of VCF2 mRNA] (PMID 28655636)
- the compound inhibits the reaction [Tetrachlorodibenzodioxin results in increased expression of VIM protein] (PMID 26971374)
- the compound inhibits the reaction [Particulate Matter results in increased expression of VIPR1 mRNA] (PMID 28655636)
- the compound inhibits the reaction [Vehicle Emissions results in increased expression of VIPR1 mRNA] (PMID 28655636)
- [Tetrachlorodibenzodioxin co-treated with the compound] results in increased expression of VLDLR mRNA (PMID 29704546)
- the compound inhibits the reaction [Particulate Matter results in decreased expression of VPS29 mRNA] (PMID 28655636)
- the compound inhibits the reaction [Vehicle Emissions results in decreased expression of VPS29 mRNA] (PMID 28655636)
- the compound inhibits the reaction [Particulate Matter results in increased expression of WDCP mRNA] (PMID 28655636)
- the compound inhibits the reaction [Vehicle Emissions results in increased expression of WDCP mRNA] (PMID 28655636)
- [Tetrachlorodibenzodioxin co-treated with the compound] results in increased expression of WDR33 mRNA (PMID 29704546)
- [Tetrachlorodibenzodioxin co-treated with the compound] results in increased expression of WDR5B mRNA (PMID 29704546)
- [Tetrachlorodibenzodioxin co-treated with the compound] results in decreased expression of WDR74 mRNA (PMID 29704546)
- [Tetrachlorodibenzodioxin co-treated with the compound] results in increased expression of WSCD1 mRNA (PMID 29704546)
- [Tetrachlorodibenzodioxin co-treated with the compound] results in increased expression of XK mRNA (PMID 29704546)
- the compound inhibits the reaction [Particulate Matter results in decreased expression of ZBTB26 mRNA] (PMID 28655636)
- the compound inhibits the reaction [Vehicle Emissions results in decreased expression of ZBTB26 mRNA] (PMID 28655636)
- the compound inhibits the reaction [Particulate Matter results in decreased expression of ZBTB8OS mRNA] (PMID 28655636)
- the compound inhibits the reaction [Vehicle Emissions results in decreased expression of ZBTB8OS mRNA] (PMID 28655636)
- [Tetrachlorodibenzodioxin co-treated with the compound] results in increased expression of ZC3H12A mRNA (PMID 29704546)
- the compound inhibits the reaction [Particulate Matter results in decreased expression of ZCCHC7 mRNA] (PMID 28655636)
- the compound inhibits the reaction [Vehicle Emissions results in decreased expression of ZCCHC7 mRNA] (PMID 28655636)
- the compound inhibits the reaction [Particulate Matter results in increased expression of ZNF221 mRNA] (PMID 28655636)
- the compound inhibits the reaction [Vehicle Emissions results in increased expression of ZNF221 mRNA] (PMID 28655636)
- the compound inhibits the reaction [Particulate Matter results in increased expression of ZNF23 mRNA] (PMID 28655636)
- the compound inhibits the reaction [Vehicle Emissions results in increased expression of ZNF23 mRNA] (PMID 28655636)
- the compound inhibits the reaction [Particulate Matter results in decreased expression of ZNF254 mRNA] (PMID 28655636)
- the compound inhibits the reaction [Vehicle Emissions results in decreased expression of ZNF254 mRNA] (PMID 28655636)
- [Tetrachlorodibenzodioxin co-treated with the compound] results in decreased expression of ZNF296 mRNA (PMID 29704546)
- the compound inhibits the reaction [Particulate Matter results in decreased expression of ZNF317 mRNA] (PMID 28655636)
- the compound inhibits the reaction [Vehicle Emissions results in decreased expression of ZNF317 mRNA] (PMID 28655636)
- the compound inhibits the reaction [Particulate Matter results in decreased expression of ZNF321P mRNA] (PMID 28655636)
- the compound inhibits the reaction [Vehicle Emissions results in decreased expression of ZNF321P mRNA] (PMID 28655636)
- the compound inhibits the reaction [Particulate Matter results in increased expression of ZNF337-AS1 mRNA] (PMID 28655636)
- the compound inhibits the reaction [Vehicle Emissions results in increased expression of ZNF337-AS1 mRNA] (PMID 28655636)
- the compound inhibits the reaction [Particulate Matter results in increased expression of ZNF484 mRNA] (PMID 28655636)
- the compound inhibits the reaction [Vehicle Emissions results in increased expression of ZNF484 mRNA] (PMID 28655636)
- [Tetrachlorodibenzodioxin co-treated with the compound] results in decreased expression of ZNF503 mRNA (PMID 29704546)
- the compound inhibits the reaction [Particulate Matter results in increased expression of ZNF529-AS1 mRNA] (PMID 28655636)
- the compound inhibits the reaction [Vehicle Emissions results in increased expression of ZNF529-AS1 mRNA] (PMID 28655636)
- [Tetrachlorodibenzodioxin co-treated with the compound] results in increased expression of ZNF543 mRNA (PMID 29704546)
- [Tetrachlorodibenzodioxin co-treated with the compound] results in increased expression of ZNF558 mRNA (PMID 29704546)
- [Tetrachlorodibenzodioxin co-treated with the compound] results in decreased expression of ZNF586 mRNA (PMID 29704546)
- [Tetrachlorodibenzodioxin co-treated with the compound] results in decreased expression of ZNF611 mRNA (PMID 29704546)
- [Tetrachlorodibenzodioxin co-treated with the compound] results in decreased expression of ZNF672 mRNA (PMID 29704546)
- [Tetrachlorodibenzodioxin co-treated with the compound] results in increased expression of ZNF680 mRNA (PMID 29704546)
- [Tetrachlorodibenzodioxin co-treated with the compound] results in decreased expression of ZNF689 mRNA (PMID 29704546)
- [Tetrachlorodibenzodioxin co-treated with the compound] results in decreased expression of ZNF696 mRNA (PMID 29704546)
- [Tetrachlorodibenzodioxin co-treated with the compound] results in decreased expression of ZNF705G mRNA (PMID 29704546)
- [Tetrachlorodibenzodioxin co-treated with the compound] results in decreased expression of ZNF707 mRNA (PMID 29704546)
- the compound inhibits the reaction [Particulate Matter results in decreased expression of ZNF714 mRNA] (PMID 28655636)
- the compound inhibits the reaction [Vehicle Emissions results in decreased expression of ZNF714 mRNA] (PMID 28655636)
- [Tetrachlorodibenzodioxin co-treated with the compound] results in decreased expression of ZNF77 mRNA (PMID 29704546)
- [Tetrachlorodibenzodioxin co-treated with the compound] results in decreased expression of ZNF770 mRNA (PMID 29704546)
- [Tetrachlorodibenzodioxin co-treated with the compound] results in decreased expression of ZNF773 mRNA (PMID 29704546)
- [Tetrachlorodibenzodioxin co-treated with the compound] results in decreased expression of ZNF777 mRNA (PMID 29704546)
- [Tetrachlorodibenzodioxin co-treated with the compound] results in decreased expression of ZNF787 mRNA (PMID 29704546)
- [Tetrachlorodibenzodioxin co-treated with the compound] results in decreased expression of ZNF800 mRNA (PMID 29704546)
- [Tetrachlorodibenzodioxin co-treated with the compound] results in decreased expression of ZNF827 mRNA (PMID 29704546)
- [Tetrachlorodibenzodioxin co-treated with the compound] results in increased expression of ZNF83 mRNA (PMID 29704546)
- [Tetrachlorodibenzodioxin co-treated with the compound] results in increased expression of ZNF91 mRNA (PMID 29704546)
- the compound inhibits the reaction [Particulate Matter results in decreased expression of ZNG1E mRNA] (PMID 28655636)
- the compound inhibits the reaction [Vehicle Emissions results in decreased expression of ZNG1E mRNA] (PMID 28655636)
- [Tetrachlorodibenzodioxin co-treated with the compound] results in decreased expression of ZNHIT2 mRNA (PMID 29704546)
- [Tetrachlorodibenzodioxin co-treated with the compound] results in decreased expression of ZNHIT6 mRNA (PMID 29704546)
- [Tetrachlorodibenzodioxin co-treated with the compound] results in increased expression of ZP3 mRNA (PMID 29704546)
- [Tetrachlorodibenzodioxin co-treated with the compound] results in decreased expression of ZRSR2 mRNA (PMID 29704546)
- [Tetrachlorodibenzodioxin co-treated with the compound] results in decreased expression of ZSCAN16 mRNA (PMID 29704546)
- [Tetrachlorodibenzodioxin co-treated with the compound] results in decreased expression of ZSCAN21 mRNA (PMID 29704546)
- [Tetrachlorodibenzodioxin co-treated with the compound] results in decreased expression of ZSCAN29 mRNA (PMID 29704546)
- the compound inhibits the reaction [Particulate Matter results in decreased expression of ZWILCH mRNA] (PMID 28655636)
- the compound inhibits the reaction [Vehicle Emissions results in decreased expression of ZWILCH mRNA] (PMID 28655636)
- [Tetrachlorodibenzodioxin co-treated with the compound] results in decreased expression of ZXDC mRNA (PMID 29704546)
- [Tetrachlorodibenzodioxin co-treated with the compound] results in decreased expression of ZZZ3 mRNA (PMID 29704546)

Effects on cell and tissue processes:
- the compound inhibits the reaction [alpinetin inhibits the reaction [TNF protein results in increased apoptotic process]], in Caco-2 Cells (PMID 31676321)
- the compound inhibits the reaction [alpinetin inhibits the reaction [TNF protein results in increased apoptotic process]], in Colon, Cell Line (PMID 31676321)
- the compound inhibits the reaction [hydroquinone results in increased apoptotic process], in Lymphocytes, Cell Line, Transformed (PMID 35123993)
- the compound inhibits the reaction [pyrene results in increased calcium ion import], in Microvessels, Endothelial Cells, Cell Line, Intracellular Space (PMID 30248327)
- the compound inhibits the reaction [pyrene results in increased calcium ion import], in HEK293 Cells (PMID 30248327)
- the compound inhibits the reaction [3,5-dihydroxy-4-methoxybenzyl alcohol results in increased cell death], in Brain, Cell Line, Tumor (PMID 39674444)
- the compound inhibits the reaction [Tetrachlorodibenzodioxin results in increased cell migration], in Fetus, Lung, Fibroblasts, Cell Line (PMID 27697457)
- the compound results in decreased cell migration, in Fetus, Lung, Fibroblasts, Cell Line (PMID 27697457)
- the compound inhibits the reaction [1,12-benzoperylene results in decreased cell population proliferation], in Bronchi, Cell Line (PMID 27234499)
- the compound inhibits the reaction [3,5-dihydroxy-4-methoxybenzyl alcohol results in decreased cell population proliferation], in Brain, Cell Line, Tumor (PMID 39674444)
- the compound inhibits the reaction [Chlorpyrifos results in increased cell population proliferation], in MCF-7 Cells (PMID 34424684)
- the compound inhibits the reaction [Chlorpyrifos results in increased cell population proliferation], in Breast, Cell Line, Tumor (PMID 34424684)
- the compound inhibits the reaction [Tetrachlorodibenzodioxin affects cellular calcium ion homeostasis], in Fetus, Lung, Fibroblasts, Cell Line (PMID 27697457)
- [the compound co-treated with erastin] results in decreased cellular metabolic process, in Bronchi, Epithelial Cells, Cell Line, Transformed (PMID 38641223)
- the compound inhibits the reaction [hydroquinone results in decreased cellular metabolic process], in Lymphocytes, Cell Line, Transformed (PMID 36646296)
- [alternariol co-treated with the compound] affects the reaction [IL1B protein affects cellular metabolic process], in Colon, Epithelial Cells, Cell Line, Transformed (PMID 35405071)
- [alternariol co-treated with altertoxin II co-treated with the compound] affects the reaction [IL1B protein affects cellular metabolic process], in Colon, Epithelial Cells, Cell Line, Transformed (PMID 35405071)
- the compound inhibits the reaction [[Benzo(a)pyrene results in increased abundance of benzo(a)pyrene 7,8-diol-9,10-epoxide-N2-deoxyguanosine] which results in increased cellular response to DNA damage stimulus], in Lung, Cell Line, Transformed (PMID 29545172)
- the compound inhibits the reaction [Benzo(a)pyrene results in increased cellular response to DNA damage stimulus], in Lung, Cell Line, Transformed (PMID 29545172)
- the compound results in decreased cellular response to inorganic substance, in Bronchi, Epithelial Cells, Cell Line (PMID 29753051)
- [the compound results in decreased cellular response to inorganic substance] which results in decreased susceptibility to Particulate Matter, in Bronchi, Epithelial Cells, Cell Line (PMID 29753051)
- the compound inhibits the reaction [[hydroquinone results in increased detection of oxidative stress] which results in increased abundance of Reactive Oxygen Species], in Lymphocytes, Cell Line, Transformed, Intracellular Space (PMID 36646296)
- the compound promotes the reaction [1,12-benzoperylene results in increased detection of oxidative stress], in Bronchi, Cell Line (PMID 27234499)
- the compound inhibits the reaction [3,4,5,3',4'-pentachlorobiphenyl results in decreased fat cell differentiation], in Stem Cells, Cell Line (PMID 25304490)
- the compound results in increased fat cell differentiation, in Stem Cells, Cell Line (PMID 25304490)
- the compound results in increased heterotypic cell-cell adhesion, in Retinal Pigment Epithelium, Cell Line (PMID 31748929)
- Benzo(a)pyrene promotes the reaction [the compound results in increased heterotypic cell-cell adhesion], in Retinal Pigment Epithelium, Cell Line (PMID 31748929)
- the compound inhibits the reaction [mono-(2-ethylhexyl)phthalate results in increased histone H3 acetylation], in A549 Cells (PMID 37545493)
- the compound inhibits the reaction [mono-(2-ethylhexyl)phthalate results in increased histone H4 acetylation], in A549 Cells (PMID 37545493)
- the compound inhibits the reaction [Tetrachlorodibenzodioxin inhibits the reaction [[CD40LG protein co-treated with IL4 protein] results in increased IgG immunoglobulin complex, circulating]], in B-Lymphocytes, Cell Line, Tumor (PMID 38526216)
- the compound results in increased IgG immunoglobulin complex, circulating, in B-Lymphocytes, Cell Line, Tumor (PMID 38526216)
- the compound inhibits the reaction [hydroquinone results in increased lactate dehydrogenase activity], in Lymphocytes, Cell Line, Transformed, Extracellular Fluid (PMID 36646296)
- the compound inhibits the reaction [Benzo(a)pyrene results in decreased membrane organization], in Microvessels, Endothelial Cells, Cell Line (PMID 30248327)
- the compound inhibits the reaction [pyrene results in decreased membrane organization], in Microvessels, Endothelial Cells, Cell Line (PMID 30248327)
- the compound inhibits the reaction [hydroquinone results in decreased mitochondrial depolarization], in Lymphocytes, Cell Line, Transformed, Mitochondria (PMID 35123993)
- the compound results in decreased mitochondrial depolarization, in Lymphocytes, Cell Line, Transformed, Mitochondria (PMID 35123993)
- the compound inhibits the reaction [Nicotine results in increased NAD(P)H oxidase H2O2-forming activity], in Hep G2 Cells (PMID 34171359)
- the compound inhibits the reaction [Tetrachlorodibenzodioxin results in increased negative regulation of humoral immune response mediated by circulating immunoglobulin], in B-Lymphocytes (PMID 29462421)
- the compound inhibits the reaction [Tetrachlorodibenzodioxin results in increased negative regulation of immunoglobulin production], in B-Lymphocytes (PMID 29462421)
- the compound inhibits the reaction [alpinetin inhibits the reaction [TNF protein results in decreased plasma membrane organization]], in Caco-2 Cells (PMID 31676321)
- the compound inhibits the reaction [Benzo(a)pyrene results in increased positive regulation of cell migration], in MDA-MB-231 Cells (PMID 30294794)
- the compound inhibits the reaction [Chlorpyrifos results in increased positive regulation of cell population proliferation], in MCF-7 Cells (PMID 32171938)
- the compound inhibits the reaction [Chlorpyrifos results in increased positive regulation of cell population proliferation], in Mammary Glands, Human, Cell Line, Tumor (PMID 32171938)
- the compound inhibits the reaction [O,O-diethyl O-3,5,6-trichloro-2-pyridyl phosphate results in increased positive regulation of cell population proliferation], in MCF-7 Cells (PMID 32171938)
- the compound inhibits the reaction [O,O-diethyl O-3,5,6-trichloro-2-pyridyl phosphate results in increased positive regulation of cell population proliferation], in Mammary Glands, Human, Cell Line, Tumor (PMID 32171938)
- the compound inhibits the reaction [2-(4-amino-3-methylphenyl)-5-fluorobenzothiazole results in increased positive regulation of JNK cascade], in Breast, Cell Line, Tumor (PMID 25781201)
- the compound inhibits the reaction [2-(4-amino-3-methylphenyl)-5-fluorobenzothiazole results in increased positive regulation of p38MAPK cascade], in Breast, Cell Line, Tumor (PMID 25781201)
- the compound inhibits the reaction [2-(4-amino-3-methylphenyl)-5-fluorobenzothiazole results in increased positive regulation of reactive oxygen species biosynthetic process], in Breast, Cell Line, Tumor (PMID 25781201)
- the compound inhibits the reaction [Indican results in increased positive regulation of reactive oxygen species biosynthetic process], in Myocytes, Cardiac, Cell Line (PMID 38670245)
- the compound inhibits the reaction [[Chlorpyrifos affects prostaglandin metabolic process] which results in increased abundance of Dinoprostone], in MCF-7 Cells (PMID 34424684)
- the compound inhibits the reaction [[Chlorpyrifos affects prostaglandin metabolic process] which results in increased abundance of Dinoprostone], in Breast, Cell Line, Tumor (PMID 34424684)
- the compound inhibits the reaction [[hydroquinone affects protein import into nucleus] which results in increased import of NFE2L2 protein], in Lymphocytes, Cell Line, Transformed (PMID 36646296)
- the compound inhibits the reaction [hydroquinone results in increased pyroptosis], in Lymphocytes, Cell Line, Transformed (PMID 36646296)
- the compound results in increased reactive oxygen species biosynthetic process, in Hep G2 Cells, Mitochondria (PMID 30793600)
- the compound affects reactive oxygen species metabolic process, in Lymphocytes, Cell Line, Transformed (PMID 35123993)
- [the compound affects reactive oxygen species metabolic process] which results in increased abundance of Reactive Oxygen Species, in Lymphocytes, Cell Line, Transformed (PMID 35123993)
- the compound inhibits the reaction [[hydroquinone affects reactive oxygen species metabolic process] which results in increased abundance of Reactive Oxygen Species], in Lymphocytes, Cell Line, Transformed (PMID 35123993)
- the compound affects regulation of isotype switching to IgG isotypes, in B-Lymphocytes, Cell Line, Tumor (PMID 38526216)
- the compound inhibits the reaction [Tetrachlorodibenzodioxin affects the reaction [[CD40LG protein co-treated with IL4 protein] affects regulation of isotype switching to IgG isotypes]], in B-Lymphocytes, Cell Line, Tumor (PMID 38526216)
- the compound affects regulation of mitochondrial membrane potential, in Hep G2 Cells (PMID 30793600)
- the compound inhibits the reaction [2-(1'H-indole-3'-carbonyl)thiazole-4-carboxylic acid methyl ester results in increased T cell activation involved in immune response], in Blood, T-Lymphocytes (PMID 27783946)

Compound: 2-methyl-2H-pyrazole-3-carboxylic acid (2-methyl-4-o-tolylazophenyl)amide (MeSH C511621)
